The Metallic (Au/Ag/Pt/graphene) Nanopore (MetNP) Family (TC 1.D.70)

Transporter Classification Database family. Class 1: Channels/Pores; subclass 1.D: Non-Ribosomally Synthesized Channels.

The introduction of metallic elements into microfluidic devices that support electrokinetic transport creates several fundamental issues relative to the high conductivity of the metal, which can act as a current shunt, causing profound effects on a transport process. Piruska et al. 2010 examined the use of Au-coated nanocapillary array membranes (Au NCAMs) as electrically addressable fluid control elements in multi-layer microfluidic architectures. Three alternative methods for fluid injection across Au NCAMs were presented: electrokinetic injection across NCAMs with Au coated on one side (asymmetric NCAM), electrokinetic injection across NCAMs with an embedded Au layer (symmetric NCAM), and field-free electroosmotic flow (EOF) pumping across either type of Au NCAM. Injection efficiency across asymmetric NCAMs depended on the orientation of the asymmetric membrane relative to the driving potential. Efficient injections were enabled when the Au coating was on the receiving side of the membrane. These results for asymmetric membranes agreed qualitatively with two-dimensional numerical simulations of injections across a single slit pore, which suggested that the direction-selective transport behavior was related to electrophoretic transport of the anionic fluorescein probe. EOF pumping could be an alternative to electrokinetic injections in some applications, but this approach is only useful for relatively large pore sizes (>400 nm) (Piruska et al. 2010).

As noted above, nanopore sensors embedded within thin dielectric membranes are single molecule sensitive and can detect large ranges of analytes, from DNA and proteins, to small molecules and particles. Cecchini et al. 2013 utilized a metallic Au solid-state membrane to translocate and rapidly detect single Au nanoparticles functionalized with 589 dye molecules using surface-enhanced resonance Raman spectroscopy (SERRS). They showed that, due to the plasmonic coupling between the Au metallic nanopore surface and the nanopore, signal intensities were enhanced when probing analyte molecules bound to the nanopore surface. This nanopore sensing scheme benefits from the ability of SERRS to provide vibrational information on the analyte, improving on current nanopore-based electrical and optical detection techniques. Cecchini et al. 2013 showed that the full vibrational spectrum of the analyte can be detected with ultrahigh spectral sensitivity and a rapid temporal resolution of 880 μs. Graphene nanopores can be utilized for protein sequencing (Wilson et al. 2016).

Two functionalized graphene nanopore models (i.e., co_5 and coo_5) inspired by the characteristic structural features of Mg2+ channels exhibit higher preferences for Mg2+ than Li+, with selectivity ratios higher for coo_5 than for co_5 at all studied transmembrane voltages (Zhu et al. 2017). An evaluation of the effect of coordination on the ionic hydration microstructures for both nanopores showed that the positioning of the modified groups could better fit a hydrated Mg2+ than a hydrated Li+, as if Mg2+ was not dehydrated according to hydrogen bond analysis of the ionic hydration shells. This condition led to a lower resistance for Mg2+ than for Li+ when traveling through the nanopores. Moreover, a distinct increase in hydrogen bonds occurred with coo_5 compared with co_5 for hydrated Li+, which made it more difficult for Li+ to pass through coo_5. These findings provide design principles for developing artificial Mg2+ channels, which have potential applications as Mg2+ sensors (Zhu et al. 2017).